# MntR regulon

Organism: Streptococcus gallolyticus UCN34
Source: RegPrecise 3
Regulator type: Transcription factor
Regulation mode: repressor
Size: 4 genes in 2 operons
Method: comparative genomics reconstruction; positions are relative to the first gene's start codon

Regulated operons:
Operon mntH
  Site: TTAATTAAATACGCTTTATTTT at -78 (score 5.2)
  mntH (GALLO_0590): Manganese transport protein MntH
Operon mntA-mntB-mntC
  Site: AAAATTAAGCATGCTTAATTTT at -53 (score 5.8)
  mntA (GALLO_2047): Manganese ABC transporter, substrate-binding protein
  mntB (GALLO_2046): Manganese ABC transporter, ATP-binding protein
  mntC (GALLO_2045): Manganese ABC transporter, permease protein

Biological process: Manganese homeostasis
Effector: Manganese ion, (Mn2+)
Regulator family: DtxR
Regulator locus tag: GALLO_1718
Regulog: MntR - Streptococcaceae
